# Orthopoxvirus late protein H2
KEGG ortholog K24604
Symbol: H2R

[Pathways]
- Virion - Orthopoxvirus (map03268)

[Functional classification]
- KEGG Orthology (KO) > Brite Hierarchies > Viral protein families > Viral proteins
- KEGG Orthology (KO) > Brite Hierarchies > Viral protein families > Viral fusion proteins
- Viral proteins > dsDNA viruses > Poxviridae
- Viral fusion proteins > Unclassified viral fusion proteins > Poxviridae

[References]
- Senkevich TG and Moss B. Vaccinia virus H2 protein is an essential component of a complex involved in virus entry and cell-cell fusion. J Virol 79:4744-54 (2005) doi:10.1128/JVI.79.8.4744-4754.2005
